Protein: TOPORS (TOP1 binding arginine/serine rich protein, E3 ubiquitin ligase)
Species: Homo sapiens
Database: PhosphoSitePlus regulatory sites
Protein type: Cell cycle regulation; EC 6.3.2.-; EC 6.3.2.19; Ligase; SUMO LIGASE; SUMO conjugating system; SUMO ligase; UBIQUITIN LIGASE; Ubiquitin conjugating system; Ubiquitin ligase
UniProt: Q9NS56

Modified sites with a known effect (3):
- S98 phosphorylation: QTVPADAsPDSKCPI | function: protein degradation; molecular association, regulation; ubiquitination; enzymatic activity, altered; enzymatic activity, induced | protein binding: UBE2D1 (induced) | note: regulation of E3 ligase activities of TOPORS; regulates the ubiquitin, but not the SUMO ligase activity of TOPORS | PMID 19053840; 26872363
- T515 phosphorylation: EKMETVKtQEQEQSY | function: molecular association, regulation | process: DNA repair, induced | protein binding: BRCA2 (induced) | note: RAD51 SUMOylation is required for HR-mediated DSB repair, GFP-TOPORS-WT restored the interaction between RAD51 and BRCA2, but the T515A mutant restored to a lesser degree | PMID 35061896
- S718 phosphorylation: KDRDGYEsSYRRRTL | function: protein degradation; sumoylation; ubiquitination; enzymatic activity, altered | process: cell cycle regulation | PMID 19473992; 19821153; 26872363
